EC 1.14.12.18: biphenyl 2,3-dioxygenase (BRENDA) (part 1 of 4)
Reaction: biphenyl + NADH + H+ + O2 = (1S,2R)-3-phenylcyclohexa-3,5-diene-1,2-diol + NAD+
Class: Oxidoreductases > Acting on paired donors, with incorporation or reduction of molecular oxygen > With NADH or NADPH as one donor, and incorporation of two atoms of oxygen into the other donor
Synonyms: biphenyl dioxygenase, BPO, BDO, BPH dox, BPDO, Biphenyl 2,3-dioxygenase, BphABC, BphA1, BphA, BphAE, BPDOCam-1, BPDOB356, BPDOLB400, BPH, biphenyl-2,3-dioxygenase, 2,3-biphenyl dioxygenase, BphA1A2, BphABCD, biphenyl 2, 3-dioxygenase, ThebphA1fA2f
KEGG pathways: Microbial metabolism in diverse environments
MetaCyc pathways: biphenyl degradation; diphenyl ethers degradation

Protein in Paraburkholderia xenovorans: studied in [L'Abbee J.B.; Barriault 2005, Suenaga 2006b, Vezina 2007, Mohammadi 2007, Gomez-Gil 2007, Kumar 2011b]; LB400 [Barriault 2004a, Barriault 2004b, Zielinski 2006]; bphA (P37333) (alpha subunit) [Witzig 2006]; bphA (P37333), bphE (P37334) (bphA (P37333): subunit alpha; bphE (P37334): subunit beta) [Kumar 2011a]
Natural substrates and products in Paraburkholderia xenovorans: biphenyl + NADH + H+ + O2 -> 2,3-dihydro-dihydroxybiphenyl + NAD+ [Kumar 2011a]; biphenyl + NADH + H+ + O2 -> (1S,2R)-3-phenylcyclohexa-3,5-diene-1,2-diol + NAD+ [Kumar 2011a]; biphenyl + NADH + H+ + O2 -> cis-(2R,3S)-dihydroxy-1-phenylcyclohexa-4,6-diene + NAD+ [Kumar 2011b]
Substrates and products in Paraburkholderia xenovorans: dibenzo-p-dioxin + NADH + O2 -> 2,2',3-trihydroxybiphenyl ether + NAD+ [L'Abbee J.B.; Barriault 2005]; dibenzofurane + NADH + O2 -> 2,2',3-trihydroxybiphenyl + dihydro-dihydroxy-dibenzofuran + NAD+ (product: + small amounts of 2,2',3-trihydroxybiphenyl. 2,2',3-dihydroxybiphenyl results from angular oxygenation, dihydro-dihydroxy-dibenzofuran results from lateral oxygenation) [L'Abbee J.B.; Barriault 2005]; 2,2'-dichlorobiphenyl + NADH + H+ + O2 -> 2,3-dihydroxy-2'-chlorobiphenyl + 3,4-dihydro-3,4-dihydroxy-2,2'-dichlorobiphenyl + NAD+ + HCl (product: the ratio of 2,3-dihydroxy-2'-chlorobiphenyl to 3,4-dihydro-3,4-dihydroxy-2,2'-dichlorobiphenyl is: 90/10 for the wild-type enzyme, 40/60 for the mutant enzymes T335A/F336M, T335A/F336L/I341V and T335A/F336I,80/20 for mutant enzyme T335G, 85/15 for the mutant enzymes T335A and T335A/F336L) [Barriault 2004a]; 2,3,2',3'-tetrachlorobiphenyl + NADH + H+ + O2 -> 4,5-dihydro-4,5-dihydroxy-2,3,2',3'-tetrachlorobiphenyl + NAD+ (oxygenated onto meta-para carbons 4 and 5) [Barriault 2004a]; 2,4,2',4'-tetrachlorobiphenyl + NADH + H+ + O2 -> 2,3-dihydroxy-2',4,4'-trichlorobiphenyl + NAD+ + HCl (oxygenated principally onto vicinal ortho-meta carbons 2 and 3) [Barriault 2004a]; 2,2'-dichlorobiphenyl + NADH + H+ + O2 -> 2,3-dihydroxy-2'-chlorobiphenyl + cis-3,4-dihydro-3,4-dihydroxy-2,2'-dichlorobiphenyl + NAD+ + HCl [Barriault 2004b]; 2,3,2',3'-tetrachlorobiphenyl + NADH + H+ + O2 -> cis-4,5-dihydro-4,5-dihydroxy-2,3,2',3'-tetrachlorobiphenyl + NAD+ [Barriault 2004b]; 2,6',4'-trichlorobiphenyl + NADH + O2 -> ? [Zielinski 2006]; 3,3'-dichlorobiphenyl + NADH + O2 -> 5,6-dihydroxy-1-phenylcyclohexa-1,3-diene + 4,5-dihydroxy-1-phenylcyclohexa-1,2-diene + NAD+ + HCl [Zielinski 2006]; 3,4,4'-trichlorobiphenyl + NADH + O2 -> ? [Zielinski 2006]; 3,5',4'-trichlorobiphenyl + NADH + O2 -> ? [Zielinski 2006]; 4,4'-dichlorobiphenyl + NADH + H+ + O2 -> ? [Zielinski 2006, Gomez-Gil 2007]; biphenyl + NAD(P)H + O2 -> cis-biphenyl 2,3-dihydrodiol + NAD(P)+ [Suenaga 2006b, Vezina 2007]; 2,2',3,3'-tetrachlorobiphenyl + NADH + H+ + O2 -> 5,6-dihydro-5,6-dihydroxy-2,2',3,3'-tetrachlorobiphenyl + 4,5-dihydro-4,5-dihydroxy-2,2',3,3'-tetrachlorobiphenyl + NAD+ [Vezina 2007]; 2,2',5,5'-tetrachlorobiphenyl + NADH + H+ + O2 -> 3,4-dihydro-3,4-dihydroxy-2,2',5,5'-tetrachlorobiphenyl + NAD+ [Vezina 2007]; 2,2'-dichlorobiphenyl + NADH + H+ + O2 -> 2,3-dihydroxy-2'-chlorobiphenyl + 3,4-dihydro-3,4-dihydroxy-2,2'-dichlorobiphenyl + NAD+ + HCl [Vezina 2007]
Substrates and products in Paraburkholderia xenovorans: 2,4',5-trichlorobiphenyl + NADH + H+ + O2 -> 3,4-dihydro-3,4-dihydroxy-2,5,4'-trichlorobiphenyl + 2',3'-dihydro-2',3'-dihydroxy-2,5,4'-trichlorobiphenyl + NAD+ [Vezina 2007]; ethylbenzene + NADH + O2 -> ? [Vezina 2007]; no activity on toluene and benzene [Vezina 2007]; 2,2',3,3'-tetrachlorobiphenyl + NADH + H+ + O2 -> ? [Gomez-Gil 2007]; 2,2',5,5'-tetrachlorobiphenyl + NADH + H+ + O2 -> ? [Gomez-Gil 2007]; 2,2'-dichlorobiphenyl + NADH + H+ + O2 -> ? [Gomez-Gil 2007]; 2,3',4-trichlorobiphenyl + NADH + H+ + O2 -> ? [Gomez-Gil 2007]; 2,3,4'-trichlorobiphenyl + NADH + H+ + O2 -> ? [Gomez-Gil 2007]; 2,4,4'-trichlorobiphenyl + NADH + H+ + O2 -> 2,3-dihydro-2,3-dihydroxy-2',4,4'-trichlorobiphenyl + NAD+ [Gomez-Gil 2007]; 2,6-dichlorobiphenyl + NADH + H+ + O2 -> 2,6-dichloro-2',3'-dihydro-2',3'-dihydroxybiphenyl + ? [Gomez-Gil 2007]; 3,3'-dichlorobiphenyl + NADH + H+ + O2 -> ? [Gomez-Gil 2007]; biphenyl + NADH + O2 -> cis-biphenyl 2,3-dihydrodiol + NAD+ [Gomez-Gil 2007]; 2,2'-dichlorobiphenyl + NADH + H+ + O2 -> 2,3-dihydroxy-2'-chlorobiphenyl + NAD+ + HCl (poor substrate) [Kumar 2011b]; 2,6-dichlorobiphenyl + NADH + H+ + O2 -> ? (poor substrate) [Kumar 2011b]
Cofactors in Paraburkholderia xenovorans: NADH [Zielinski 2006, Suenaga 2006b, Vezina 2007, Kumar 2011a, Kumar 2011b]; NADPH [Suenaga 2006b, Vezina 2007]
KM in Paraburkholderia xenovorans: 0.00018 mM for biphenyl (pH 6, 25°C) [Gomez-Gil 2007]
kcat in Paraburkholderia xenovorans: 0.4 s-1 for biphenyl (pH 6, 25°C) [Gomez-Gil 2007]
Function in Paraburkholderia xenovorans: metabolism (biphenyl 2,3-dioxygenase catalyzes the initial step in the degradation of biphenyl and some polychlorinated biphenyls) [Kumar 2011a]; metabolism (BPDO is one of the most potent biocatalysts of natural origin for the dioxygenation of chlorobiphenyls) [Kumar 2011b]
Variants in Paraburkholderia xenovorans: T335A (the ratio of the product formed from 2,2'-dichlorobiphenyl, 2,3-dihydroxy-2'-chlorobiphenyl to 3,4-dihydro-3,4-dihydroxy-2,2'-dichlorobiphenyl is: 90/10 for the wild-type enzyme and 85/15 for the mutant enzymes) [Barriault 2004a]; T335A/F336I (the ratio of the product formed from 2,2'-dichlorobiphenyl, 2,3-dihydroxy-2'-chlorobiphenyl to 3,4-dihydro-3,4-dihydroxy-2,2'-dichlorobiphenyl is: 90/10 for the wild-type enzyme and 40/60 for the mutant enzymes) [Barriault 2004a]; T335A/F336L (the ratio of the product formed from 2,2'-dichlorobiphenyl, 2,3-dihydroxy-2'-chlorobiphenyl to 3,4-dihydro-3,4-dihydroxy-2,2'-dichlorobiphenyl is: 90/10 for the wild-type enzyme and 85/15 for the mutant enzymes) [Barriault 2004a]; T335A/F336L/I341V (the ratio of the product formed from 2,2'-dichlorobiphenyl, 2,3-dihydroxy-2'-chlorobiphenyl to 3,4-dihydro-3,4-dihydroxy-2,2'-dichlorobiphenyl is: 90/10 for the wild-type enzyme and 40/60 for the mutant enzymes) [Barriault 2004a]; T335A/F336M (the ratio of the product formed from 2,2'-dichlorobiphenyl, 2,3-dihydroxy-2'-chlorobiphenyl to 3,4-dihydro-3,4-dihydroxy-2,2'-dichlorobiphenyl is: 90/10 for the wild-type enzyme and 40/60 for the mutant enzymes) [Barriault 2004a]; T335G (the ratio of the product formed from 2,2'-dichlorobiphenyl, 2,3-dihydroxy-2'-chlorobiphenyl to 3,4-dihydro-3,4-dihydroxy-2,2'-dichlorobiphenyl is: 90/10 for the wild-type enzyme and 80/20 for the mutant enzymes) [Barriault 2004a]; F370Y (lower reactivity toward 2,2-dichlorobiphenyl but unchanged regiospecificity toward this substrate compared to the wild type enzyme) [Vezina 2007]; L283S (lower reactivity toward 2,2-dichlorobiphenyl but unchanged regiospecificity toward this substrate compared to the wild type enzyme) [Vezina 2007]; M237T (lower reactivity toward 2,2-dichlorobiphenyl but unchanged regiospecificity toward this substrate compared to the wild type enzyme) [Vezina 2007]; S238T (lower reactivity toward 2,2-dichlorobiphenyl but unchanged regiospecificity toward this substrate compared to the wild type enzyme) [Vezina 2007]; T377N (lower reactivity toward 2,2-dichlorobiphenyl but unchanged regiospecificity toward this substrate compared to the wild type enzyme) [Vezina 2007]; F336M (the mutant produces principally 3,4-dihydro-3,4-dihydroxy-2,2'-dichlorobiphenyl from 2,2'-dichlorobiphenyl) [Kumar 2011b]; T335A (the mutant yields 2,3-dihydroxy-2,2'chlorobiphenyl as the major metabolite from 2,2'-dichlorobiphenyl) [Kumar 2011b]
Variants in Paraburkholderia xenovorans: T335A/F336M (the mutant metabolizes 2,2'-dichlorobiphenyl better than the wild type enzyme to generate principally 3,4-dihydro-3,4-dihydroxy-2,2'-dichlorobiphenyl instead of 2,3-dihydroxy-2'-chlorobiphenyl as produced by the wild type enzyme, the mutant produces 3',4'-dihydroxy-3',4'-dihydro-2,6-dichlorobiphenyl as a major metabolite from 2,6-dichlorobiphenyl) [Kumar 2011b]
pH optimum in Paraburkholderia xenovorans: 5.5 [Vezina 2007]
Temperature optimum in Paraburkholderia xenovorans: 37 °C [Vezina 2007]
Crystal structure in Paraburkholderia xenovorans: crystal structure of the BPDOB356/2,6-dichlorobiphenyl complex is determined at 2.4 A resolution [Gomez-Gil 2007]; purified recombinant BPDOLB400, sitting drop vapour diffusion method, anaerobic conditions, method optimization, 0.002 ml of 8 mg/ml protein in 25 mM HEPES, pH 7.3, containing 0.25 mM ferrous ammonium sulfate, and 2 mM dithiothreitol, is mixed with 0.002 ml of reservoir solution containing 20-25% w/v PEG 8000 or PEG 5000 MME, 50 mM PIPES, pH 6.5, 100 mM ammonium acetate, 5% v/v glycerol, and 0.2% w/v agarose, successful crystallization only occurs at pH 6.5, X-ray diffraction structure determination and analysis at 2.4-2.8 A resolution [Kumar 2011a]; sitting drop vapor diffusion method, using 20-25% (w/v) PEG 8000 or PEG 5000 MME, 50 mM PIPES pH 6.5, 100 mM ammonium acetate, 5% (v/v) glycerol and 0.2% (w/v) agarose [Kumar 2011a]; sitting drop vapor diffusion method, using 2025% (w/v) PEG 8000 or PEG 5000 MME, 50 mM PIPES (pH 6.5), 100 mM ammonium acetate, 5% (v/v) glycerol, and 0.2% (w/v) agarose [Kumar 2011b]
Cloning in Paraburkholderia xenovorans: expression in Escherichia coli [L'Abbee J.B.; Barriault 2005]; expressed in Escherichia coli [Suenaga 2006b, Vezina 2007]; based on analyses with Nicotiana benthamiana plants transiently expressing the biphenyl dioxygenase genes (the two subunit oxygenase (BphAE) containing a Rieske-type iron–sulfur cluster and a mononuclear iron center, the Rieske-type ferredoxin (BphF), and the FAD-containing ferredoxin reductase (BphG)) from Burkholderia xenovorans LB400 and transgenic Nicotiana tabacum plants transformed with each of these four genes, it can be shown that each of the three biphenyl dioxygenase components can be produced individually as active protein in tobacco plants [Mohammadi 2007]; expressed in Escherichia coli C41 (DE3) cells [Kumar 2011a]; expression of His-tagged subunits alpha and beta and mutant variants in Escherichia coli strain C41 (DE3) [Kumar 2011a]; expression of His-tagged subunits alpha and beta and mutant variants in Escherichia coli strain C41(DE3) [Kumar 2011a]; expressed in Escherichia coli DH11S cells [Kumar 2011b]
Purification in Paraburkholderia xenovorans: Q-Sepharose FF column chromatography [Suenaga 2006b]; recombinant His-tagged subunits alpha and beta and mutant variants from Escherichia coli strain C41 (DE3) by affinity chromatography, the tag is cleaved off by thrombin [Kumar 2011a]; recombinant His-tagged subunits alpha and beta and mutant variants from Escherichia coli strain C41(DE3) by affinity chromatography, the tag is cleaved off by thrombin [Kumar 2011a]
Names used in Paraburkholderia xenovorans: BPDO [L'Abbee J.B.; Barriault 2005, Vezina 2007, Mohammadi 2007, Gomez-Gil 2007, Kumar 2011a, Kumar 2011b]; biphenyl dioxygenase [Zielinski 2006, Witzig 2006, Suenaga 2006b, Vezina 2007]; BphA [Zielinski 2006]; BphA1 [Witzig 2006]; BPH dox [Suenaga 2006b]; BphAE [Vezina 2007]; BPDOLB400 [Gomez-Gil 2007, Kumar 2011a]

Protein in Pseudomonas oleovorans: studied in [Erickson 1993, Han 2005, Suenaga 2006a, Shindo 2005, Shindo 2007, Seo 2011]; KF707 [Kim 2003, Suenaga 2001, Seo 2009, Correa 2010c, Vezina 2008, Capodicasa 2009]; bphA (Q52028) (alpha subunit) [Witzig 2006]; strains KF707 and 1072 [Suenaga 2006b]
Natural substrates and products in Pseudomonas oleovorans: biphenyl + NADH + H+ + O2 -> 2,3-dihydro-dihydroxybiphenyl + NAD+ [Seo 2011]
Substrates and products in Pseudomonas oleovorans: overview on polychlorinated biphenyls [Erickson 1993]; 6-hydroxyflavanone + O2 + NAD(P)H -> ? [Han 2005]; 7-hydroxyflavanone + O2 + NAD(P)H -> ? [Han 2005]; biphenyl + NAD(P)H + O2 -> cis-biphenyl 2,3-dihydrodiol + NAD(P)+ [Han 2005, Suenaga 2006a, Suenaga 2006b, Shindo 2005]; flavone + O2 + NAD(P)H -> cis-flavone-2',3'-dihydrodiol + ? [Han 2005]; the enzyme also shows monooxygenase activity by converting 2(R)- and 2(S)-flavanone to their corresponding epoxides, whereby the epoxide bond is formed between C2' and C3' on the B ring of the flavanone [Han 2005]; the enzyme does not produce metabolites from 2'-hydroxyflavanone, 3'-hydroxyflavanone, and naringenin [Han 2005]; 2,2'-dichlorobiphenyl + NADH + O2 -> 2,3-dihydroxy-2'-chlorobiphenyl + 3,4-dihydro-3,4-dihydroxy-2,2'-dichlorobiphenyl + NAD+ [Suenaga 2006a]; 2,5,4'-trichlorobiphenyl + NADH + O2 -> ? [Suenaga 2006a]; 4,4'-dichlorobiphenyl + NAD(P)H + O2 -> 2,3-dihydroxy-4,4'-dichlorobiphenyl + NAD(P)+ [Suenaga 2006a]; 4-methylbiphenyl + NADH + O2 -> 2-hydroxy-6-oxo-6-[4-methylphenyl]-hexa-2,4-dienoic acid + NAD+ [Suenaga 2006a]; dibenzofuran + NADH + O2 -> ? (dibenzofuran is a poor substrate) [Suenaga 2006a]; diphenylmethane + NADH + O2 -> ? [Suenaga 2006a]; benzene + ? -> ? (benzene is only a substrate for Pseudomonas pseudoalcaligenes strain 1072) [Suenaga 2006b]; ethylbenzene + ? -> ? [Suenaga 2006b]; toluene + NAD(P)H + O2 -> ? (toluene is only a substrate for Pseudomonas pseudoalcaligenes strain 1072) [Suenaga 2006b]; flavone + O2 + NADH + H+ -> cis-flavone-2',3'-dihydrodiol + ? (the flavone metabolite is 2-[(5S,6R)-5,6-dihydroxycyclohexa-1,3-dienyl]-4H-chromen-4-one) [Seo 2009]; isoflavone + O2 + NADH + H+ -> 2',3'-dihydro-2',3'-cis-dihydroxyflavone + NAD+ (biphenyl dioxygenase induces 2',3'-cis-dihydroxylation of the B-ring of isoflavone, the isoflavone metabolite is 3-[(5S,6R)-5,6-dihydroxycyclohexa-1,3-dienyl]-4H-chromen-4-one) [Seo 2009]; (3R,4R)-cis-isoflavan-4-ol + NADH + H+ + O2 -> (3R,4R)-3-(7-oxabicyclo[4.1.0]hepta-1,3,5-trien-2-yl)-3,4-dihydro-2H-chromen-4-ol + NAD+ [Seo 2011]; (3R,4S)-trans-isoflavan-4-ol + NADH + H+ + O2 -> (3R,4S)-3-(7-oxabicyclo[4.1.0]hepta-1,3,5-trien-2-yl)-3,4-dihydro-2H-chromen-4-ol + NAD+ [Seo 2011]; (3S,4R)-trans-isoflavan-4-ol + NADH + H+ + O2 -> (3S,4R)-3-(7-oxabicyclo[4.1.0]hepta-1,3,5-trien-2-yl)-3,4-dihydro-2H-chromen-4-ol + NAD+ [Seo 2011]; (3S,4S)-cis-isoflavan-4-ol + NADH + H+ + O2 -> (3S,4S)-3-(7-oxabicyclo[4.1.0]hepta-1,3,5-trien-2-yl)-3,4-dihydro-2H-chromen-4-ol + NAD+ [Seo 2011]
Substrates and products in Pseudomonas oleovorans: isoflavone + NADH + H+ + O2 -> isoflavone-cis-(2'R,3'S)-dihydrodiol + NAD+ [Seo 2011]; BDO shows stereoselective preference to the stereoisomers of isoflavan-4-ol in the order (3S,4S)-cis-isoflavan-4-ol > (3R,4S)-transisoflavan-4-ol > (3S,4R)-trans-isoflavan-4-ol > (3R,4R)-cisisoflavan-4-ol [Seo 2011]
Cofactors in Pseudomonas oleovorans: NADH [Han 2005, Suenaga 2006a, Suenaga 2006b, Shindo 2005, Seo 2011]; NADPH [Han 2005, Suenaga 2006a, Suenaga 2006b, Shindo 2005]
KM in Pseudomonas oleovorans: 0.0027 mM for biphenyl (Pseudomonas pseudoalcaligenes strain 1072) [Suenaga 2006b]; 0.00342 mM for biphenyl (Pseudomonas pseudoalcaligenes strain KF707) [Suenaga 2006b]; 0.00368 mM for biphenyl (Pseudomonas pseudoalcaligenes strain LB400) [Suenaga 2006b]; 0.00433 mM for Benzene (Pseudomonas pseudoalcaligenes strain 1072) [Suenaga 2006b]; 0.0108 mM for ethylbenzene (Pseudomonas pseudoalcaligenes strain 1072) [Suenaga 2006b]; 0.0117 mM for Toluene (Pseudomonas pseudoalcaligenes strain 1072) [Suenaga 2006b]; 0.0236 mM for ethylbenzene (Pseudomonas pseudoalcaligenes strain KF707) [Suenaga 2006b]
kcat in Pseudomonas oleovorans: 0.0497 s-1 for ethylbenzene (Pseudomonas pseudoalcaligenes strain KF707) [Suenaga 2006b]; 0.056 s-1 for Benzene (Pseudomonas pseudoalcaligenes strain 1072) [Suenaga 2006b]; 0.113 s-1 for biphenyl (Pseudomonas pseudoalcaligenes strain KF707) [Suenaga 2006b]; 0.114 s-1 for biphenyl (Pseudomonas pseudoalcaligenes strain LB400) [Suenaga 2006b]; 0.115 s-1 for Toluene (Pseudomonas pseudoalcaligenes strain 1072) [Suenaga 2006b]; 0.168 s-1 for biphenyl (Pseudomonas pseudoalcaligenes strain 1072) [Suenaga 2006b]; 0.219 s-1 for ethylbenzene (Pseudomonas pseudoalcaligenes strain 1072) [Suenaga 2006b]
Expression in Pseudomonas oleovorans: exposure of soil microcosms to different polychlorinated biphenyl congeners results in different expression patterns of biphenyl dioxygenase genes [Correa 2010c]
Source tissue in Pseudomonas oleovorans: microbial community of a polychlorinated biphenyl-polluted soil [Capodicasa 2009]
Variants in Pseudomonas oleovorans: H255Q/V258I/G268A/F277Y (mutant of the bphA1 gene encoding the large subunit, that is responsible for substrate specificity, extremely enhanced benzene-, toluene-, and alkylbenzene-degrading ability) [Suenaga 2001]; I335F/T376N (does not show any significant difference in the oxidation of biphenyl compared with wild type Bph Dox, and exhibits 2,3-dioxygenase activity for 2,2'-dichlorobiphenyl and 3,4-dioxygenase activity for 2,5,4'-trichlorobiphenyl) [Suenaga 2006a]; T376D (decreased degradation activity) [Suenaga 2006a]; T376F (shows novel degradation activity for dibenzofuran, which is a poor substrate for the wild type enzyme) [Suenaga 2006a]; T376G (decreased degradation activity) [Suenaga 2006a]; T376K (shows novel degradation activity for dibenzofuran, which is a poor substrate for the wild type enzyme) [Suenaga 2006a]; T376N (shows novel degradation activity for dibenzofuran, which is a poor substrate for the wild type enzyme) [Suenaga 2006a]; T376S (decreased degradation activity) [Suenaga 2006a]; T376V (shows novel degradation activity for dibenzofuran, which is a poor substrate for the wild type enzyme) [Suenaga 2006a]
Subunits in Pseudomonas oleovorans: diversity of the C-terminal portion of the biphenyl dioxygenase large subunit [Vezina 2008]
Cloning in Pseudomonas oleovorans: expression in Escherichia coli [Kim 2003]; expressed in Escherichia coli [Suenaga 2006a, Suenaga 2006b, Shindo 2005]; the evolved bphA1 gene, in which nine amino acids from the Pseudomonas pseudoalcaligenes KF707 BphA1 are changed to those from the Burkholderia xenovorans LB400 BphA1 (M247I/H255Q/V258I/G268A/D303E/-313G/S324T/V325I/T376N), is expressed in Escherichia coli along with the bphA2A3A4 and bphB genes derived from strain KF707. This recombinant Escherichia coli cells convert biphenyl and several heterocyclic aromatic compounds into the highly hydroxylated products such as biphenyl-2,3,2',3'-tetraol (from biphenyl), 2-(2,3-dihydroxyphenyl)benzoxazole-4,5-diol (from 2-phenylbenzoxazole), and 2-(2,5-dihydroxyphenyl)benzoxazole-4,5-diol (from 2-(2-hydroxyphenyl)benzoxazole) [Shindo 2007]; expressed in Escherichia coli JM109 (pJHF108) [Seo 2009]; expressed in Escherichia coli Top10F cells [Capodicasa 2009]; expressed in Escherichia coli JM109 cells [Seo 2011]
Purification in Pseudomonas oleovorans: Q-Sepharose FF column chromatography [Suenaga 2006b]
Application in Pseudomonas oleovorans: synthesis (cis-2',3'-dihydrodiol production on flavone B-ring by biphenyl dioxygenase from Pseudomonas pseudoalcaligenes KF707 expressed in Escherichia coli) [Kim 2003]
Names used in Pseudomonas oleovorans: biphenyl dioxygenase [Suenaga 2001, Han 2005, Witzig 2006, Suenaga 2006a, Suenaga 2006b, Seo 2009, Correa 2010c, Vezina 2008, Capodicasa 2009, Seo 2011]; BPH dox [Suenaga 2001, Suenaga 2006a, Suenaga 2006b]; BPDO [Han 2005, Vezina 2008]; BphA1 [Witzig 2006, Shindo 2007, Vezina 2008]; BphABC [Suenaga 2006a]; biphenyl dioxygenase (the enzyme is composed of BphA1, BphA2 [large (alpha) and small (beta) subunits of an iron-sulfur protein, respectively], BphA3 (ferredoxin), and BphA4 (ferredoxin reductase)) [Shindo 2005]; BPH [Correa 2010c]; 2,3-biphenyl dioxygenase [Capodicasa 2009]; BphA [Capodicasa 2009]; BDO [Seo 2011]

Protein in Pseudomonas sp.: studied in [Erickson 1993, Haddock 1995a, Seeger 1995, Haddock 1995b, Broadus 1998, Hurtubise 1998, Master 2008]; other name Burkholderia sp. [Arnett 2000, Seeger 2001]; bphA1 (Q52438) (alpha subunit; strains KKS102, B4 and Cam-1) [Witzig 2006]; Cam1 [Capodicasa 2009]
Reaction and mechanism in Pseudomonas sp.: biphenyl + NADH + H+ + O2 = (1S,2R)-3-phenylcyclohexa-3,5-diene-1,2-diol + NAD+ (with chlorinated biphenyls the product is 2,3-dihydroxybiphenyl and HCl) [Seeger 1995]
Substrates and products in Pseudomonas sp.: overview on polychlorinated biphenyls [Erickson 1993, Haddock 1995a, Arnett 2000]; 2,2'-dichlorobiphenyl + NADH + O2 -> 5,6-dihydroxy-1-phenylcyclohexa-1,3-diene + 2,3-dihydroxy-2'-chlorobiphenyl + NAD+ + HCl [Haddock 1995a, Seeger 1995, Hurtubise 1998]; 2,3'-dichlorobiphenyl + NADH + O2 -> 5,6-dihydroxy-1-phenylcyclohexa-1,3-diene + 2,3-dihydroxy-3'-chlorobiphenyl + 5',6'-dihydroxy-1'-phenylcyclohexa-1',3'-diene + NAD+ + HCl [Haddock 1995a]; 2,5,2',5'-tetrachlorobiphenyl + NADH + O2 -> cis-3,4-dihydroxy-2,5-dichloro-1-[2',5'-dichlorophenyl]-cyclohexa-1,5-diene + 3,4-dihydroxy-1-phenylcyclohexa-1,5-diene + NAD+ + HCl [Haddock 1995a, Hurtubise 1998]; 2,5,2'-trichlorobiphenyl + NADH + O2 -> cis-3,4-dihydroxy-2,5-dichloro-1-[2'-chlorophenyl]-cyclohexa-1,5-diene + 2',3'-dihydroxy-2,5-dichlorobiphenyl + NAD+ + HCl [Haddock 1995a]; 2,5,3'-trichlorobiphenyl + NADH + O2 -> 3,4-dihydroxy-1-phenylcyclohexa-1,5-diene + 5',6'-dihydroxy-1'-phenylcyclohexa-1',3'-diene + 2,3-catechol + NAD+ + HCl [Haddock 1995a, Arnett 2000]; 2,5-dichlorobiphenyl + NADH + O2 -> cis-2',3'-dihydroxy-1'-(2,5-dichlorophenyl)-cyclohexa-4',6'-diene + 3,4-dihydroxy-1-phenylcyclohexa-1,5-diene + NAD+ + HCl [Haddock 1995a, Hurtubise 1998, Arnett 2000]; 2-chlorobiphenyl + NADH + O2 -> cis-2',3'-dihydroxy-1'-(2-chlorophenyl)-cyclohexa-4',6'-diene + catechol + NAD+ [Haddock 1995a, Arnett 2000]; 3,3'-dichlorobiphenyl + NADH + O2 -> 5,6-dihydroxy-1-phenylcyclohexa-1,3-diene + 4,5-dihydroxy-1-phenylcyclohexa-1,2-diene + NAD+ + HCl (poor substrate) [Haddock 1995a]; 3-chlorobiphenyl + NADH + O2 -> cis-2',3'-dihydroxy-1'-(3-chlorophenyl)-cyclohexa-4',6'-diene + NAD+ [Haddock 1995a, Arnett 2000]; biphenyl + NAD(P)H + O2 -> cis-biphenyl 2,3-dihydrodiol + NAD(P)+ [Haddock 1995a, Haddock 1995b, Broadus 1998, Arnett 2000]; 2,4'-dichlorobiphenyl + NADH + O2 -> 2,3-dihydroxy-4'-chlorobiphenyl + NAD+ + HCl [Seeger 1995]; 4-chlorobiphenyl + NADH + O2 -> 2',3'-dihydrodiol-4-chlorobiphenyl + NAD+ [Seeger 1995]; carbazole + NADH + O2 -> 3-hydroxycarbazole + NAD+ (no products with carbazole detected) [Haddock 1995b]; no substrates are benzene, toluene, 2,5-dichlorotoluene, carbazole and dibenzothiophene [Haddock 1995b]; naphthalene + NADPH + O2 -> cis-naphthalene 1,2-dihydrodiol + NADP+ (poor substrate) [Haddock 1995b]; 3,3'-dichlorobiphenyl + NADH + O2 -> 5,6-dihydroxy-1-phenylcyclohexa-1,3-diene + 4,5-dihydroxy-1-phenylcyclohexa-1,2-diene + NAD+ + HCl [Hurtubise 1998]; 2,2'-dibromobiphenyl + NADH + O2 -> 2,3-dihydroxy-2'-bromobiphenyl + NAD+ + HBr [Seeger 2001]
Substrates and products in Pseudomonas sp.: 2,2'-dichlorobiphenyl + NADH + O2 -> 2,3-dihydroxy-2'-chlorobiphenyl + NAD+ + HCl [Seeger 2001]; 2,2'-difluorobiphenyl + NADH + O2 -> 2,3-dihydroxy-2'-fluorobiphenyl + 5,6-dihydroxy-2,2'-difluorobiphenyl + NAD+ + HF [Seeger 2001]; 2,2'-dihydroxybiphenyl + NADH + O2 -> 2,3,2'-trihydroxybiphenyl + trihydroxybiphenyl + NAD+ [Seeger 2001]; 2,2'-dinitrobiphenyl + NADH + O2 -> 2,3-dihydroxy-2'-nitrobiphenyl + NAD+ + NO2 [Seeger 2001]; dibenzo-p-dioxine + NADH + O2 -> 2,3,2'-trihydroxy-diphenylether + dibenzo-p-dioxine-dihydrodiol + NAD+ [Seeger 2001]; dibenzofurane + NADH + O2 -> monohydroxydibenzofuran + 2,3,2'-trihydroxybiphenyl + dibenzofuran-1,2-dihydrodiol + dibenzofuran-3,4-dihydrodiol + NAD+ [Seeger 2001]; 2,2'-dichlorobiphenyl + NADH + H+ + O2 -> ? [Master 2008]; 3,3'-dichlorobiphenyl + NADH + H+ + O2 -> ? [Master 2008]; 4,4'-dichlorobiphenyl + NADH + H+ + O2 -> ? [Master 2008]; biphenyl + NADH + H+ + O2 -> (1S,2R)-3-phenylcyclohexa-3,5-diene-1,2-diol + NAD+ + ? [Master 2008]
Cofactors in Pseudomonas sp.: Ferredoxin [Haddock 1995b, Broadus 1998]
Metals and ions in Pseudomonas sp.: Fe2+ (omission of ferrous ammonium sulfate reduces specific activity of purified ISP 7.4fold) [Haddock 1995b]; Fe2+ [Broadus 1998]
KM in Pseudomonas sp.: 0.058 mM for NADH (recombinant, purified NADH: ferredoxin oxidoreductase component) [Broadus 1998]; 0.156 mM for NADPH (recombinant, purified NADH: ferredoxin oxidoreductase component) [Broadus 1998]; 0.011 mM for biphenyl (10°C) [Master 2008]; 0.018 mM for biphenyl (4°C) [Master 2008]; 0.029 mM for biphenyl (25°C) [Master 2008]
kcat in Pseudomonas sp.: 1.1 s-1 for biphenyl (4°C) [Master 2008]; 2.2 s-1 for biphenyl (10°C) [Master 2008]; 4.6 s-1 for biphenyl (25°C) [Master 2008]
Specific activity in Pseudomonas sp.: 0.15 µmol/min/mg (referred to iron sulfur protein (terminal oxygenase) after purification) [Haddock 1995a]
Source tissue in Pseudomonas sp.: microbial community of a polychlorinated biphenyl-polluted soil [Capodicasa 2009]
Variants in Pseudomonas sp.: T335A/F336T/N338T/I341T (conversion of sequence to corresponding sequence of Pseudomonas pseudoalcaligenes strain KF707) [Erickson 1993]
Subunits in Pseudomonas sp.: heterohexamer (alpha3,beta3, 3 * 53000 + 3 * 27300, measurement of molecular weight and Stokes' radius with gel filtration) [Haddock 1995b]
Molecular weight in Pseudomonas sp.: 27300 Da (beta subunit of ISP, SDS-PAGE) [Haddock 1995b]; 53000 Da (alpha subunit of ISP, SDS-PAGE) [Haddock 1995b]; 209000 Da (native protein, gel filtration with Superose 12) [Haddock 1995b]; 41500 Da (NADH: ferredoxin component, gel filtration with Superose 6) [Broadus 1998]; 43600 Da (NADH: ferredoxin component, SDS-PAGE) [Broadus 1998]
pH optimum in Pseudomonas sp.: 7.2 (NADH: ferredoxin oxidoreductase component) [Broadus 1998]
Temperature optimum in Pseudomonas sp.: 32 °C (NADH: ferredoxin oxidoreductase component) [Broadus 1998]
Thermal stability in Pseudomonas sp.: 5-55 °C (NADH: ferredoxin oxidoreductase component: no activity at 5 or 55°C, 15.2% of control activity at 50°C) [Broadus 1998]; 57 °C (the oxygenase component has a half-life of 16 min) [Master 2008]
Storage in Pseudomonas sp.: -75°C, 4 months, 10% loss of activity [Broadus 1998]
Cloning in Pseudomonas sp.: in Escherichia coli, strain BL21(DE3) [Seeger 1995, Seeger 2001]; in Escherichia coli, strain M15 [Hurtubise 1998]; expressed in Escherichia coli Top10F cells [Capodicasa 2009]
Purification in Pseudomonas sp.: purification of the iron sulfur protein (ISP) of biphenyl 2,3-dioxygenase [Haddock 1995b]; purification of the NADH: ferredoxin oxidoreductase component [Broadus 1998]
Names used in Pseudomonas sp.: biphenyl dioxygenase [Witzig 2006, Capodicasa 2009]; BphA1 [Witzig 2006]; BPDOCam-1 [Master 2008]; 2,3-biphenyl dioxygenase [Capodicasa 2009]; BphA [Capodicasa 2009]

References:
[Erickson 1993] Erickson, B.D.; Mondello, F.J. Enhanced biodegradation of polychlorated biphenyls after site-directed mutagenesis of a biphenyl dioxygenase gene (1993), Appl. Environ. Microbiol., 59, 3858-3862.
[Haddock 1995a] Haddock, J.D.; Horton, J.R.; Gibson, D.T. Dihydroxylation and dechlorination of chlorinated biphenyls by purified biphenyl 2,3-dioxygenase from Pseudomonas sp. strain LB400 (1995), J. Bacteriol., 177, 20-26.
[Seeger 1995] Seeger, M.; Timmis, K.N.; Hofer, B. Degradation of chlorobiphenyls catalyzed by the bph-encoded biphenyl-2,3-dioxygenase and biphenyl-2,3-dihydrodiol-2,3-dehydrogenase of Pseudomonas sp. LB400 (1995), FEMS Microbiol. Lett., 133, 259-264.
[Haddock 1995b] Haddock, J.D.; Gibson, D.T. Purification and characterization of the oxygenase component of biphenyl 2,3-dioxygenase from Pseudomonas sp. strain LB400 (1995), J. Bacteriol., 177, 5834-5839.
[Broadus 1998] Broadus, R.M.; Haddock, J.D. Purification and characterization of the NADH:ferredoxinBPH oxidoreductase component of biphenyl 2,3-dioxygenase from Pseudomonas sp. strain LB400 (1998), Arch. Microbiol., 170, 106-112.
[Hurtubise 1998] Hurtubise, Y.; Barriault, D.; Sylvestre, M. Involvement of the terminal oxygenase beta subunit in the biphenyl dioxygenase reactivity pattern toward chlorobiphenyls (1998), J. Bacteriol., 180, 5828-5835.
[Arnett 2000] Arnett, C.M.; Parales, J.V.; Haddock, J.D. Influence of chlorine substituents on rates of oxidation of chlorinated biphenyls by the biphenyl dioxygenase of Burkholderia sp. strain LB400 (2000), Appl. Environ. Microbiol., 66, 2928-2933.
[Seeger 2001] Seeger, M.; Camara, B.; Hofer, B. Dehalogenation, denitration, dehydroxylation, and angular attack on substituted biphenyls and related compounds by a biphenyl dioxygenase (2001), J. Bacteriol., 183, 3548-3555.
[Kim 2003] Kim, S.Y.; Jung, J.; Lim, Y.; Ahn, J.H.; Kim, S.I.; Hur, H.G. cis-2', 3'-Dihydrodiol production on flavone B-ring by biphenyl dioxygenase from Pseudomonas pseudoalcaligenes KF707 expressed in Escherichia coli (2003), Antonie van Leeuwenhoek, 84, 261-268.
[L'Abbee J.B.; Barriault 2005] L'Abbee J.B.; Barriault, D.; Sylvestre, M. Metabolism of dibenzofuran and dibenzo-p-dioxin by the biphenyl dioxygenase of Burkholderia xenovorans LB400 and Comamonas testosteroni B-356 (2005), Appl. Microbiol. Biotechnol., 67, 506-514.
[Suenaga 2001] Suenaga, H.; Mitsuoka, M.; Ura, Y.; Watanabe, T.; Furukawa, K. Directed evolution of biphenyl dioxygenase: emergence of enhanced degradation capacity for benzene, toluene, and alkylbenzenes (2001), J. Bacteriol., 183, 5441-5444.
[Barriault 2004a] Barriault, D.; Sylvestre, M. Evolution of the biphenyl dioxygenase BphA from Burkholderia xenovorans LB400 by random mutagenesis of multiple sites in region III (2004), J. Biol. Chem., 279, 47480-47488.
[Barriault 2004b] Barriault, D.; Lepine, F.; Mohammadi, M.; Milot, S.; Leberre, N.; Sylvestre, M. Revisiting the regiospecificity of Burkholderia xenovorans LB400 biphenyl dioxygenase toward 2,2'-dichlorobiphenyl and 2,3,2',3'-tetrachlorobiphenyl (2004), J. Biol. Chem., 279, 47489-47496.
[Han 2005] Han, J.; Kim, S.Y.; Jung, J.; Lim, Y.; Ahn, J.H.; Kim, S.I.; Hur, H.G. Epoxide formation on the aromatic B ring of flavanone by biphenyl dioxygenase of Pseudomonas pseudoalcaligenes KF707 (2005), Appl. Environ. Microbiol., 71, 5354-5361.
[Zielinski 2006] Zielinski, M.; Kahl, S.; Standfuss-Gabisch, C.; Camara, B.; Seeger, M.; Hofer, B. Generation of novel-substrate-accepting biphenyl dioxygenases through segmental random mutagenesis and identification of residues involved in enzyme specificity (2006), Appl. Environ. Microbiol., 72, 2191-2199.
[Witzig 2006] Witzig, R.; Junca, H.; Hecht, H.J.; Pieper, D.H. Assessment of toluene/biphenyl dioxygenase gene diversity in benzene-polluted soils: links between benzene biodegradation and genes similar to those encoding isopropylbenzene dioxygenases (2006), Appl. Environ. Microbiol., 72, 3504-3514.
[Suenaga 2006a] Suenaga, H.; Goto, M.; Furukawa, K. Active-site engineering of biphenyl dioxygenase: effect of substituted amino acids on substrate specificity and regiospecificity (2006), Appl. Microbiol. Biotechnol., 71, 168-176.
[Suenaga 2006b] Suenaga, H.; Sato, M.; Goto, M.; Takeshita, M.; Furukawa, K. Steady-state kinetic characterization of evolved biphenyl dioxygenase, which acquired novel degradation ability for benzene and toluene (2006), Biosci. Biotechnol. Biochem., 70, 1021-1025.
[Vezina 2007] Vezina, J.; Barriault, D.; Sylvestre, M. Family shuffling of soil DNA to change the regiospecificity of Burkholderia xenovorans LB400 biphenyl dioxygenase (2007), J. Bacteriol., 189, 779-788.
[Shindo 2005] Shindo, K.; Nakamura, R.; Osawa, A.; Kagami, O.; Kanoh, K.; Furukawa, K.; Misawa, N. Biocatalytic synthesis of monocyclic arene-dihydrodiols and -diols by Escherichia coli cells expressing hybrid toluene/biphenyl dioxygenase and dihydrodiol dehydrogenase genes (2005), J. Mol. Catal. B, 35, 134-141.
[Master 2008] Master, E.R.; Agar, N.Y.; Gomez-Gil, L.; Powlowski, J.B.; Mohn, W.W.; Eltis, L.D. Biphenyl dioxygenase from an arctic isolate is not cold adapted (2008), Appl. Environ. Microbiol., 74, 3908-3911.
[Shindo 2007] Shindo, K.; Shindo, Y.; Hasegawa, T.; Osawa, A.; Kagami, O.; Furukawa, K.; Misawa, N. Synthesis of highly hydroxylated aromatics by evolved biphenyl dioxygenase and subsequent dihydrodiol dehydrogenase (2007), Appl. Microbiol. Biotechnol., 75, 1063-1069.
[Mohammadi 2007] Mohammadi, M.; Chalavi, V.; Novakova-Sura, M.; Laliberte, J.; Sylvestre, M. Expression of bacterial biphenyl-chlorobiphenyl dioxygenase genes in tobacco plants (2007), Biotechnol. Bioeng., 97, 496-505.
[Gomez-Gil 2007] Gomez-Gil, L.; Kumar, P.; Barriault, D.; Bolin, J.T.; Sylvestre, M.; Eltis, L.D. Characterization of biphenyl dioxygenase of Pandoraea pnomenusa B-356 as a potent polychlorinated biphenyl-degrading enzyme (2007), J. Bacteriol., 189, 5705-5715.
[Seo 2009] Seo, J.; Kang, S.I.; Kim, M.; Won, D.; Takahashi, H.; Ahn, J.H.; Chong, Y.; Lee, E.; Lim, Y.; Kanaly, R.A.; Han, J.; Hur, H.G. TD-DFT-assisted absolute configuration determination of cis-dihydrodiol metabolite produced from isoflavone by biphenyl dioxygenase (2009), Anal. Biochem., 397, 29-36.
[Correa 2010c] Correa, P.A.; Lin, L.; Just, C.L.; Hu, D.; Hornbuckle, K.C.; Schnoor, J.L.; Van Aken, B. The effects of individual PCB congeners on the soil bacterial community structure and the abundance of biphenyl dioxygenase genes (2010), Environ. Int., 36, 906-910.
[Vezina 2008] Vezina, J.; Barriault, D.; Sylvestre, M. Diversity of the C-terminal portion of the biphenyl dioxygenase large subunit (2008), J. Mol. Microbiol. Biotechnol., 15, 139-151.
[Capodicasa 2009] Capodicasa, S.; Fedi, S.; Carnevali, M.; Caporali, L.; Viti, C.; Fava, F.; Zannoni, D. Terminal-restriction fragment length polymorphism analysis of biphenyl dioxygenase genes from a polychlorinated biphenyl-polluted soil (2009), Res. Microbiol., 160, 742-750.
[Kumar 2011a] Kumar, P.; Gomez-Gil, L.; Mohammadi, M.; Sylvestre, M.; Eltis, L.D.; Bolin, J.T. Anaerobic crystallization and initial X-ray diffraction data of biphenyl 2,3-dioxygenase from Burkholderia xenovorans LB400: addition of agarose improved the quality of the crystals (2011), Acta Crystallogr. Sect. F, 67, 59-62.
[Seo 2011] Seo, J.; Kang, S.I.; Won, D.; Kim, M.; Ryu, J.Y.; Kang, S.W.; Um, B.H.; Pan, C.H.; Ahn, J.H.; Chong, Y.; Kanaly, R.A.; Han, J.; Hur, H.G. Absolute configuration-dependent epoxide formation from isoflavan-4-ol stereoisomers by biphenyl dioxygenase of Pseudomonas pseudoalcaligenes strain KF707 (2011), Appl. Microbiol. Biotechnol., 89, 1773-1782.
[Kumar 2011b] Kumar, P.; Mohammadi, M.; Viger, J.F.; Barriault, D.; Gomez-Gil, L.; Eltis, L.D.; Bolin, J.T.; Sylvestre, M. Structural insight into the expanded PCB-degrading abilities of a biphenyl dioxygenase obtained by directed evolution (2011), J. Mol. Biol., 405, 531-547.